Curated chemical-gene interactions, Comparative Toxicogenomics Database
Organism: Chironomus riparius

The compound results in increased expression of mRNA:
- RPS3 (PMID 22609975)

Compound: Fenbendazole (MeSH D005273)
